A drug

[Properties]
Component: Glycyrrhiza

[Efficacy]
Analgesic, Antitussive

The drug described above: Kanzoto
KEGG drug D06930

[Classification]
Therapeutic category of drugs in Japan > 5  Crude drugs and Chinese medicine formulations > 52  Traditional Chinese medicines > 520  Traditional Chinese medicines > 5200  Traditional Chinese medicines
Classification of Japanese OTC drugs > Kampo preparations > 78 Kampo formulas (210 formulas)
Risk category of Japanese OTC drugs > Second-class OTC drugs > TCM formulas > Kanzoto
Traditional Chinese Medicine in Japan > Formulas > Other formulas > Formulas for relieving strains and pains
Traditional Chinese Medicine in Japan > Formulas > Other formulas > Formulas for treating throat pains
Traditional Chinese Medicine in Japan > Formulas > Other formulas > Formulas for treating stomatitis

[Comment]
Therapeutic category: 5200
Product: D06930<JP>

[Cross-references]
PubChem: 51091272
